Reaction: CO2 (MNXM13) + (E)-7-(methylsulfanyl)heptanal oxime (MNXM3520) + 2 an oxidized flavin (MNXM729100) + 3 H2O (WATER) = 2 a reduced flavin (MNXM728238) + L-tetrahomomethionine (MNXM730745) + 2 O2 (MNXM735438)
Not balanced or not checked.
Compounds:
- CO2 (MNXM13; chebi:16526), CO2, charge 0, SMILES O=C=O
- (E)-7-(methylsulfanyl)heptanal oxime (MNXM3520; chebi:134683), C8H17NOS, charge 0, SMILES CSCCCCCC/C=N/O
- an oxidized flavin (MNXM729100; chebi:60531), C12H8N4O2*, charge -1, SMILES [*]N1C2=CC(C)=C(C)C=C2N=C2C(=O)[N-]C(=O)N=C21
- H2O (WATER; mnx:WATER), H2O, charge 0, SMILES [H]O[H]
- a reduced flavin (MNXM728238; chebi:62787), C12H11N4O2*, charge 0, SMILES [*]N1C2=CC(C)=C(C)C=C2NC2=C1NC(=O)NC2=O
- L-tetrahomomethionine (MNXM730745; chebi:134634), C9H19NO2S, charge 0, SMILES CSCCCCCC[C@H]([NH3+])C(=O)[O-]
- O2 (MNXM735438; chebi:15379), O2, charge 0, SMILES O=O

The same reaction in each source database:
- MetaCyc: L-tetrahomomethionine + 2 dioxygen + 2 a reduced [NADPH-hemoprotein reductase] => (E)-7-(methyltsulfanyl)heptanal oxime + CO2 + 3 H2O + 2 an oxidized [NADPH-hemoprotein reductase]

Names: homomethionine N-monooxygenase
EC numbers: 1.14.14.42 (homomethionine N-monooxygenase)
Source identifiers: MetaCyc RXNQT-4311
MetaNetX MNXR123822
